pyrimidine
Homo sapiens, Comparative Toxicogenomics Database, MeSH C030986

Pyrimidine analog results in decreased activity of protein:
- AKR1C1 (PMID 19007763)
